Tse1 (tse1, PA1844)

Organism: Pseudomonas aeruginosa PAO1
Location: Host Associated
Specific function: amidase activity

Gene Ontology
Function: amidase activity